Organism: Azobacteroides pseudotrichonymphae genomovar. CFP2

Sub-pathway: AMP from IMP
Step 1 of 2: Adenylosuccinate synthetase, gene purA (CFPG_404), UniProt B6YR45, EC 6.3.4.4
  IMP + L-aspartate + GTP = N(6)-(1,2-dicarboxyethyl)-AMP + GDP + phosphate + 2 H(+) [RHEA:15753]
  Cofactors: Mg(2+)
  Location: Cytoplasm
  Function: Plays an important role in the de novo pathway of purine nucleotide biosynthesis. Catalyzes the first committed step in the biosynthesis of AMP from IMP.
  Evidence for the pathway: by sequence model

Pathway: AMP biosynthesis via de novo pathway (purine metabolism) in Azobacteroides pseudotrichonymphae genomovar. CFP2.
